Data on one enzyme class from the literature (BRENDA) (part 4 of 10)
Reaction: The enzyme cleaves the von Willebrand factor at bond Tyr842-/-Met843 within the A2 domain
Activators (+) in Homo sapiens: Urea (required) [Kokame 2003]; Ristocetin (activates) [Bowen 2003]; low salt concentrations activate the proteolytic activity [Furlan 1996]; Urea (activation, substrate is degraded at 1 M) [Furlan 1996, Fujikawa 2001]; Urea (activates at 1 M) [Majerus 2003]; Rituximab (a monoclonal anti-CD 20 antibody, Rituximab leads to a prompt reduction in IgG antibody levels, followed by an increase in ADAMTS 13 activity increases. However, in patients receiving Rituximab electively, normalisation of ADAMTS 13 enzyme activity may be delayed for up to 3 months) [Scully 2010]; substrate modified by alpha2-3,6,8,9-neuraminidase from Arthrobacter ureafaciens removing alpha2-3- and alpha2-6-linked sialic acid results in reduced ADAMTS13 activity [McGrath 2010]; cleavage of von Willebrand factor A2 requires the force-induced A2 unfolding [Wu 2010]; mild denaturation of fluid shear stress increase the hydrolysis of von Willebrand factor [Claus 2010]; inhibition of ADAMTS13 by auto-antibodies is reversed by rituximab, overview [Bresin 2009]; in the absence of factor VIII, lyophilized platelets increase the formation of cleavage product by 2-3fold under fluid shear stresses. However, in the presence of physiological concentration of factor VIII (1 nM), the formation of von Willebrand factor cleavage product increases dramatically as a function of increasing platelets (150000 per microliter) with the maximal rate enhancement of about 8fold [Skipwith 2010]; coagulation factor VIII, platelet glycoprotein 1balpha, and heparin sulfate accelerate the cleavage of von Willebrand factor [Zhang 2011]; antibodies that recognize domains T67, T8, and CUB domains have additive effects. Binding activates ADAMTS13 up to 4.2fold at pH 7.4, but antibodies have markedly decreased effects on ADAMTS13 activity at pH 6 [Muia 2014]; von Willebrand factor (binding to substrate von Willebrand factor D4 allosterically activates ADAMTS13, increasing its catalytic activity. Binding also positions ADAMTS13 on the substrate where it can act rapidly when shear stress exposes the scissile bond in the adjacent A2 domain) [Muia 2014]; removal of the C-terminal domain of the enzyme by activated coagulation factor XI or alpha-thrombin causes an increase in enzyme activity [Garland 2017]; von Willebrand factor (the enzyme is conformationally activated by von Willebrand factor which engages the TSP8-CUB2 domains, inducing the conformational change that disrupts the CUB1-spacer domain interaction and thereby activates the enzyme) [South 2017]
Activators (+) in Homo sapiens: plasmin (truncation of the enzyme by plasmin enhances its activity in blood plasma) [Clark 2018]
Inhibitors (-) in Homo sapiens: 1,10-phenanthroline (activity can be restored by Ca2+) [Chung 2002]; EDTA (activity can be restored by Ca2+, complete inhibition) [Chung 2002]; EGTA (activity can be restored by Ca2+, complete inhibition) [Chung 2002]; no inhibition by iodoacetamide, leupeptin, and serine protease inhibitors DFP, PMSF, aprotinin [Chung 2002]; enzyme is inhibited by plasma from an individuum with acquired thrombotic thrombocytopenic pupura [Plaimauer 2002]; inhibitory autoantibodies from plasma of 3 patients with acquired thrombotic thrombocytopenic purpura, epitope mapping [Soejima 2003]; inhibition by autoantibodies from patients with acquired thrombotic thrombocytopenic purpura [Kokame 2003]; citrate (weak) [Furlan 1996]; EDTA (complete inhibition) [Furlan 1996]; EGTA (complete inhibition) [Furlan 1996]; no inhibition by iodoacetamide, leupeptin, and serine protease inhibitorsDFP, PMSF, aprotinin [Furlan 1996]; N-ethylmaleimide (slow and weak inhibition) [Furlan 1996]; Z-Phe-Phe-CHN2 (best peptidyl diazomethyl ketone inhibitor) [Furlan 1996]; EDTA [Arai 2001, Gardner 2009]; inhibition of the enzyme by IgG from a patient with idiopathic thrombotic thrombocytopenic pupura [Zheng 2003]; CoCl2 (an increasing concentration of CoCl2 inhibits ADAMTS13 activity) [Anderson 2006]; MnSO4 (an increasing concentration of MnSO4 inhibits ADAMTS13 activity) [Anderson 2006]; increasing concentrations of BaCl2 (up to 5 mM) have little effect on the activity of ADAMTS13 at pH 7.4, Mg(SO4) and Cu(SO4) have little effect on the activity of ADAMTS13 at pH 7.4 [Anderson 2006]; NiSO4 (an increasing concentration of NiSO4 inhibits ADAMTS13 activity) [Anderson 2006]; Zn2+ (ADAMTS13 activity is undetectable at concentrations of zinc ions above 3 mM Zn2+) [Anderson 2006]; W688X6-1 (the monoclonal antibody W688X6-1 shows dose-dependent inhibitory activity toward ADAMTS13-mediated hydrolysis) [Soejima 2006]; WH2-22-1A (the monoclonal antibody WH2-22-1A shows dose-dependent inhibitory activity toward ADAMTS13-mediated hydrolysis) [Soejima 2006]; Cl- (Chloride ions inhibit von Willebrand factor hydrolysis by ADAMTS-13 of the A1-A2-A3 and A1-A2 domains in the presence of either urea or high shear stress, whereas this effect is either absent or negligible when using A2 and A2-A3 domains) [De Cristofaro 2006]; EDTA (no activity in the presence of EDTA) [Turner 2006]; proteolysis of ADAMTS-13 by thrombin leads to a 8fold reduction in affinity for von Willebrand factor [Lam 2007]
Inhibitors (-) in Homo sapiens: Pro-1645-Lys-1668 fragment of von Willebrand factor 73 [Wu 2006]; malaria patients possess high ADAMTS13 autoantibodies levels as well as endogenous ADAMTS13 inhibitors compared to healthy controls [de Mast 2009]; construction and screening of an epitope peptide library, e.g. of epitope-A, i.e. a C-terminus of spacer domain from Arg670 to Gln684, and epitope-B, i.e. Pro618 to Glu641 in the middle of spacer domain. Synthetic epitope-B peptide inhibits the cleavage of VWF by ADAMTS13, while the synthetic epitope-A peptide does inhibit not as efficiently as epitope-B. Elimination of four amino acids from either sides of epitope-B terminus markedly reduces the inhibitory effect [Moriki 2010]; inhibitory anti-ADAMTS 13 antibodies, measurement and clinical application, overview [Scully 2010]; C-terminal VWF fragments, as well as an antibody specifically directed toward the VWF D4 domain, inhibit VWF proteolysis by ADAMTS13 under shear conditions [Zanardelli 2009]; VWFA2 domain (a C-terminal 32 kDa fragment of VWF, soluble VWFA2 domain effectively inhibits the binding of ADAMTS13 to immobilized VWFA2, and completely inhibits the interaction between ADAMTS13 and immobilized 64 kDa VWFA1A2A3 fragment) [Zanardelli 2009]; specific blockade of von Willebrand factor string cleavage by antibody to ADAMTS-13, overview [Turner 2009]; substrate modified by treatment with PNGase F to remove complex N-linked glycan structures results in increased ADAMTS13 activity [McGrath 2010]; HOCl (HOCl can oxidize methionine to methionine sulfoxide and tyrosine to chlorotyrosine, oxidation of VWF A2 peptide, at Met1606 and Tyr1605, markedly impairs ADAMTS13 cleavage. Oxidative modification by myeloperoxidase/H2O2 is similar to that produced by HOCl) [Chen 2010]; auto-antibodies against ADAMTS13 lead to ADAMTS13 deficiency, which causes e.g. thrombotic thrombocytopenic purpurea, overview [Claus 2010]; EDTA (complete inhibition at 10 mM) [Lancellotti 2010]; peroxynitrite (formation of methionine sulfoxide by peroxynitrite at position 1606 of von Willebrand factor inhibits its cleavage by ADAMTS-13 a prothrombotic mechanism in diseases associated with oxidative stress, overview. Oxidation by peroxynitrite of purified VWF multimers inhibits ADAMTS-13 hydrolysis, but does not alter their electrophoretic pattern nor their ability to induce platelet agglutination by ristocetin. In vitro treatment of ADAMTS-13 with peroxynitrite over a concentration ranging from 0.050 to 0.250 mM causes a complete inhibition of the protease activity of the enzyme) [Lancellotti 2010]
Inhibitors (-) in Homo sapiens: EDTA (potent inhibitor of the metalloprotease ADAMTS13) [Trionfini 2009]; influenza A infection is sufficient to trigger thrombotic thrombocytopenic purpura by producing the anti-ADAMTS13 IgG inhibitor, overview [Kosugi 2010]; heparin (inhibits ADAMTS13 activity through inhibition of enzyme binding to endothelial cell surfaces, overview) [Vomund 2009]; Trypsin (inhibits ADAMTS13 activity through inhibition of enzyme binding to endothelial cell surfaces, overview) [Vomund 2009]; an endogenous ADAMTS13 inhibitor can cause enzyme deficiency [Dwyre 2009]; infection with Plasmodium falciparum inhibits ADAMTS13. ADAMTS13 activity in normal plasma is reduced by approximately 60% after pooled normal plasma is incubated in a 3:1 mix with malarial plasma for 30 min [Larkin 2009]; protease activity of ADAMTS13 is controlled not by natural inhibitors but by conformational changes in its substrate, which are induced when von Willebrand factor is subject to elevated rheologic shear forces [Crawley 2011]; Mn2+ (ADAMTS13 activity is decreased in the presence of 0.9 mM Ni2+) [Hiura 2010]; Ni2+ (ADAMTS13 activity is markedly decreased in the presence of 0.9 mM Ni2+) [Hiura 2010]; Zn2+ (ADAMTS13 activity is markedly decreased in the presence of 0.9 mM Zn2+) [Hiura 2010]; monoclonal antibody SZ34 inhibits proteolytic cleavage of VWF by ADAMTS13 in a concentration-dependent manner under fluid shear stress, but not under static/denaturing conditions (IC50 0.05 mg/ml). Thrombospondin-1 decreases the rate of von Willebrand factor proteolysis by ADAMTS13 by competing with ADAMTS13 for the A3 domain of von Willebrand factor [Zhang 2011]; H2O2 (treatment with 25 nM myeloperoxidase plus 50 microM H2O2 reduces ADAMTS13 activity by >85%. Residues Met249, Met331, and Met496 in important functional domains of ADAMTS13 are oxidized to methionine sulfoxide in an HOCl concentration-dependent manner) [Wang 2015]; exposure of ADAMTS13 to activated human neutrophils results in oxidation of residues Met249, Met331, and Met496 in important functional domains of ADAMTS13. ADAMTS13 treated with either neutrophil elastase or plasmin is inhibited to a lesser extent, especially in the presence of plasma. [Wang 2015]; Ca2+ (enzyme catalytic activity in blood plasma is tuned by varying buffer calcium, with lower divalent ion concentrations enhancing cleavage) [Gogia 2015]
Ki in Homo sapiens: 0.012 mM for Pro-1645-Lys-1668 fragment of von Willebrand factor 73 [Wu 2006]; C-terminal fragments competitive inhibition binding, kinetics, overview [Zanardelli 2009]; 0.000028 mM for VWFA2 domain (pH 7.8, 37°C) [Zanardelli 2009]
IC50 in Homo sapiens: 0.000072 mM for VWFA2 domain (pH 7.8, 37°C) [Zanardelli 2009]
KM in Homo sapiens: 0.00161 mM for von Willebrand factor 115 (recombinant enzyme, at 37°C) [Zanardelli 2006]; Km: 0.0032 mM for FRETS-VWF73, a fluorescent synthetic peptide, corresponding to residues Asp1596-Arg1668 of von Willebrand factor domain A2 and containing the Tyr1605-Met1606 bond cleaved by ADAMTS13 [Anderson 2006]; 0.0032 mM for FRETS-von Willebrand factor 73 (apparent value, pH 7.4) [Anderson 2006]; 0.00025 mM for HRPH-A2-B [Wu 2006]; Ca2+ binding kinetics of wild-type and mutant enzymes, overview [Gardner 2009]; 0.00129 mM for FRET-VWF115 peptide (pH 7.8, 37°C, recombinant wild-type enzyme) [Gardner 2009]; 0.00432 mM for FRET-VWF115 peptide (pH 7.8, 37°C, recombinant mutant D187A) [Gardner 2009]; kinetics of ADAMTS13 disintegrin domain mutants with substrate VWF115, overview [Zheng 2009]; kinetic analysis of ADAMTS13 disintegrin-like domain mutants [de Groot 2009]; 0.09 mM for VWF115 (pH 7.8, 37°C, recombinant mutant R349A) [de Groot 2009]; 0.37 mM for VWF115 D1614A mutant (pH 7.8, 37°C, recombinant wild-type enzyme) [de Groot 2009]; 0.47 mM for VWF115 D1614A mutant (pH 7.8, 37°C, recombinant mutant R349A) [de Groot 2009]; 0.59 mM for VWF115 (pH 7.8, 37°C, recombinant wild-type enzyme) [de Groot 2009]; 0.0058 mM for FRETSVWF73 peptide (pH 7.5, 37°C, recombinant ADAMTS13) [Raife 2009]; 0.0017 mM for VWF73 peptide (pH 6.0, 37°C, recombinant Y661A mutant ADAMTS13) [Jin 2010]; 0.0018 mM for VWF73 peptide (pH 6.0, 37°C, recombinant wild-type ADAMTS13) [Jin 2010]; 0.0034 mM for VWF73 peptide (pH 6.0, 37°C, recombinant E664A mutant ADAMTS13) [Jin 2010]; 0.0035 mM for VWF73 peptide (pH 6.0, 37°C, recombinant E663A mutant ADAMTS13) [Jin 2010]; 0.0049 mM for VWF73 peptide (pH 6.0, 37°C, recombinant G662A mutant ADAMTS13) [Jin 2010]; 0.005 mM for VWF73 peptide (pH 6.0, 37°C, recombinant R660A mutant ADAMTS13) [Jin 2010]; 0.01 mM for VWF73 peptide (pH 6.0, 37°C, recombinant R659A mutant ADAMTS13) [Jin 2010]; 0.022 mM for VWF73 peptide (pH 6.0, 37°C, recombinant ADAMTS13 6-amino-acid-deletion mutant) [Jin 2010]; Michaelis-Menten ADAMTS-13/A1A2A3 binding kinetics, overview [Wu 2010]; Michaelis-Menten steady-state kinetics, overview [Lancellotti 2010]; 0.00662 mM for DREQAPNLVYMVTGNPASDEIKRLPGDIQVVPIGVGPNANVQELERIGWPNAPILIQDFETLPREAPDLVLQRA (pH 7.5, 25°C, recombinant enzyme) [Lancellotti 2010]; 0.00065 mM for von Willebrand factor 115 (wild type enzyme, in 20 mM Tris-HCl (pH 7.8), 150 mM NaCl, 5 mM CaCl2, at 37°C) [de Groot 2010]; 0.00086 mM for VWF115 (mutant R568K/F592Y/R660K/Y661F/Y665F, pH not specified in the publication, temperature not specified in the publication) [South 2014]
KM in Homo sapiens: 0.00154 mM for VWF115 (wild-type, pH not specified in the publication, temperature not specified in the publication) [South 2014]
kcat in Homo sapiens: 0.14 s-1 for von Willebrand factor 115 (recombinant enzyme, at 37°C) [Zanardelli 2006]; kcat: 0.83 per min for FRETS-VWF73, a fluorescent synthetic peptide, corresponding to residues Asp1596-Arg1668 of von Willebrand factor domain A2 and containing the Tyr1605-Met1606 bond cleaved by ADAMTS13 [Anderson 2006]; 0.67 s-1 for HRPH-A2-B [Wu 2006]; 0.31 s-1 for FRET-VWF115 peptide (pH 7.8, 37°C, recombinant mutant D187A) [Gardner 2009]; 1.31 s-1 for FRET-VWF115 peptide (pH 7.8, 37°C, recombinant wild-type enzyme) [Gardner 2009]; 0.0019 s-1 for VWF115 (pH 7.8, 37°C, recombinant wild-type enzyme) [de Groot 2009]; 0.0062 s-1 for VWF115 (pH 7.8, 37°C, recombinant mutant R349A) [de Groot 2009]; 0.008 s-1 for VWF115 D1614A mutant (pH 7.8, 37°C, recombinant wild-type enzyme) [de Groot 2009]; 0.00875 s-1 for VWF115 D1614A mutant (pH 7.8, 37°C, recombinant mutant R349A) [de Groot 2009]; 4.43 s-1 for FRETSVWF73 peptide (pH 7.5, 37°C, recombinant ADAMTS13) [Raife 2009]; 0.76 s-1 for VWF73 peptide (pH 6.0, 37°C, recombinant Y661A mutant ADAMTS13) [Jin 2010]; 1.09 s-1 for VWF73 peptide (pH 6.0, 37°C, recombinant R660A mutant ADAMTS13) [Jin 2010]; 1.32 s-1 for VWF73 peptide (pH 6.0, 37°C, recombinant wild-type ADAMTS13) [Jin 2010]; 1.43 s-1 for VWF73 peptide (pH 6.0, 37°C, recombinant R659A mutant ADAMTS13) [Jin 2010]; 1.55 s-1 for VWF73 peptide (pH 6.0, 37°C, recombinant E663A mutant ADAMTS13) [Jin 2010]; 1.56 s-1 for VWF73 peptide (pH 6.0, 37°C, recombinant ADAMTS13 6-amino-acid-deletion mutant) [Jin 2010]; 1.63 s-1 for VWF73 peptide (pH 6.0, 37°C, recombinant E664A mutant ADAMTS13) [Jin 2010]; 2.05 s-1 for VWF73 peptide (pH 6.0, 37°C, recombinant G662A mutant ADAMTS13) [Jin 2010]; 0.72 s-1 for DREQAPNLVYMVTGNPASDEIKRLPGDIQVVPIGVGPNANVQELERIGWPNAPILIQDFETLPREAPDLVLQRA (pH 7.5, 25°C, recombinant enzyme) [Lancellotti 2010]; 0.52 s-1 for von Willebrand factor 115 (wild type enzyme, in 20 mM Tris-HCl (pH 7.8), 150 mM NaCl, 5 mM CaCl2, at 37°C) [de Groot 2010]; 0.62 s-1 for VWF115 (mutant R568K/F592Y/R660K/Y661F/Y665F, pH not specified in the publication, temperature not specified in the publication) [South 2014]; 0.71 s-1 for VWF115 (wild-type, pH not specified in the publication, temperature not specified in the publication) [South 2014]
kcat/KM in Homo sapiens: 71.76 mM-1 s-1 for FRET-VWF115 peptide (pH 7.8, 37°C, recombinant mutant D187A) [Gardner 2009]; 1016 mM-1 s-1 for FRET-VWF115 peptide (pH 7.8, 37°C, recombinant wild-type enzyme) [Gardner 2009]; 15 mM-1 s-1 for VWF115 (pH 7.8, 37°C, recombinant mutant R349A) [de Groot 2009]; 50 mM-1 s-1 for VWF115 D1614A mutant (pH 7.8, 37°C, recombinant wild-type enzyme) [de Groot 2009]; 57 mM-1 s-1 for VWF115 D1614A mutant (pH 7.8, 37°C, recombinant mutant R349A) [de Groot 2009]; 324 mM-1 s-1 for VWF115 (pH 7.8, 37°C, recombinant wild-type enzyme) [de Groot 2009]; 763.8 mM-1 s-1 for FRETSVWF73 peptide (pH 7.5, 37°C, recombinant ADAMTS13) [Raife 2009]; 74 mM-1 s-1 for VWF73 peptide (pH 6.0, 37°C, recombinant ADAMTS13 6-amino-acid-deletion mutant) [Jin 2010]; 140.1 mM-1 s-1 for VWF73 peptide (pH 6.0, 37°C, recombinant R659A mutant ADAMTS13) [Jin 2010]; 219.2 mM-1 s-1 for VWF73 peptide (pH 6.0, 37°C, recombinant R660A mutant ADAMTS13) [Jin 2010]; 418.4 mM-1 s-1 for VWF73 peptide (pH 6.0, 37°C, recombinant G662A mutant ADAMTS13) [Jin 2010]; 444.3 mM-1 s-1 for VWF73 peptide (pH 6.0, 37°C, recombinant E663A mutant ADAMTS13) [Jin 2010]; 447.9 mM-1 s-1 for VWF73 peptide (pH 6.0, 37°C, recombinant Y661A mutant ADAMTS13) [Jin 2010]; 487.7 mM-1 s-1 for VWF73 peptide (pH 6.0, 37°C, recombinant E664A mutant ADAMTS13) [Jin 2010]; 733 mM-1 s-1 for VWF73 peptide (pH 6.0, 37°C, recombinant wild-type ADAMTS13) [Jin 2010]; 821 mM-1 s-1 for von Willebrand factor 115 (wild type enzyme, in 20 mM Tris-HCl (pH 7.8), 150 mM NaCl, 5 mM CaCl2, at 37°C) [de Groot 2010]; 410 mM-1 s-1 for VWF115 (wild-type, pH not specified in the publication, temperature not specified in the publication) [South 2014]; 830 mM-1 s-1 for VWF115 (mutant R568K/F592Y/R660K/Y661F/Y665F, pH not specified in the publication, temperature not specified in the publication) [South 2014]
Specific activity in Homo sapiens: more ADAMTS-13-mediated cleavage of the relatively few von Willebrand factor strings secreted at a slow rate from unstimulated HUVECs, and less ADAMTS-13 cleavage of the many von Willebrand factor strings secreted rapidly in response to cell stimulation [Turner 2009]; intracellular and secreted forms of ADAMTS13 show comparable proteolytic activity [Sauna 2009]; unpurified blood plasma ADAMTS13 has a specific activity of 0.01 units/mg, purified blood plasma ADAMTS13 has a specific activity of 300 units/mg (25057fold purification) [Hiura 2010]
Function in Homo sapiens: physiological function (ADAMTS13 specifically cleaves plasma von Willebrand factor and regulates platelet adhesion and aggregation) [Akiyama 2009a]; development of a severe von Willebrand factor/ADAMTS13 dysbalance during orthotopic liver transplantation, overview [Pereboom 2009]; physiological function von Willebrand factor, VWF, reactivity is regulated by a VWF-cleaving protease, ADAMTS13. A temporary ADAMTS13 deficiency during liver transplantation might contribute to postoperative thrombotic complications [Pereboom 2009]; ADAMTS13 deficiency with elevated levels of ultra-large and active von Willebrand factor caused by Plasmodium falciparum and Plasmodium vivax malaria, overview [de Mast 2009]; physiological function (ADAMTS-13 deficiency is the cause for thrombotic thrombocytopenic purpura is an acute life threatening disorder, characterised by thrombocytopenia, microangiopathic haemolytic anaemia and multi organ microvascular thrombi that results in variable clinical symptoms) [Scully 2010]; physiological function (ADAMTS13 regulates the multimeric size of von Willebrand factor) [Gardner 2009]; thrombotic thrombocytopenic purpura is a potentially fatal illness caused primarily by the absence of plasma ADAMTS13 proteolytic activity, as a result of ADAMTS13 mutations or acquired autoantibodies against ADAMTS13 enzyme [Zheng 2009]; under denaturing and fluid shear stress conditions multiple leukocyte proteases cleave von Willebrand factor predominantly in the central A2 domain. Activated neutrophils, but not normal neutrophils, retain von Willebrand factor-cleaving activity in the presence of plasma inhibitors, suggesting that leukocyte proteases may regulate von Willebrand factor function under physiologic conditions, kinetics and reaction products, overview [Raife 2009]; physiological function (importance of ADAMTS13 metalloprotease in von Willebrand factor regulation and association between severe deficiency of ADAMTS13 and thrombotic thrombocytopenic purpura. However, ADAMTS13 activity levels do not always correlate with the clinical course of TTP, suggesting that other proteases, e.g. elastase or proteinase 3 expressed on leukocyte surfaces, might be important in regulating von Willebrand factor) [Raife 2009]; physiological function (ADAMTS13 metalloprotease regulates the multimeric size of von Willebrand factor) [Zanardelli 2009]; infusion of a high dose of recombinant human ADAMTS13 into a wild-type mouse immediately before reperfusion reduces infarct volume and improves functional outcome without producing cerebral hemorrhage. Recombinant ADAMTS13 does not enhance bleeding in a hemorrhagic stroke model [Zhao 2009]
Function in Homo sapiens: physiological function (ADAMTS13 negatively regulates both thrombosis and inflammation. ADAMTS13 deficiency results in larger infarctions after focal cerebral ischemia in mice, but only in mice that have von Willebrand factor) [Zhao 2009]; physiological function (mutations in ADAMTS13 cause hereditary thrombotic thrombocytopenic purpura resulting in defective processing of von Willebrand factor that causes intravascular platelet aggregation culminating in thrombocytopenia with shistocytic anemia) [Feys 2009]; a lower level of initial plasma ADAMTS13 activity is associated with higher risk of relapse in patients with thrombotic thrombocytopenic purpura. Also, patients with a low plasma ADAMTS13 activity and high titer inhibitor appear to have lower survival rate, overview [Zheng 2010]; physiological function (ADAMTS13 is involved in thrombotic thrombocytopenic purpura) [Zheng 2010]; auto-antibodies, directed toward the spacer domain of ADAMTS13 involving region Y658-Y665 , cause ADAMTS13 deficiency and, as a result, acquired thrombotic thrombocytopenic purpura [Pos 2010]; physiological function (the proteolytic cleavage of von Willebrand factor by ADAMTS13 appears to be necessary to eliminate ultralarge von Willebrand factor multimers in circulation, thereby preventing the formation of platelet-rich thrombi in small arterioles and capillaries) [Jin 2010]; physiological function (ADAMTS-13 regulates hemostasis by cleaving the folded A2 domain of von Willebrand factor. The cleavage is regulated by forces as it occurs in flowing blood. Mechanical regulation of VWF cleavage by ADAMTS-13 at the level of single A1A2A3 tridomain, overview) [Wu 2010]; physiological function (reactive oxygen species released by activated neutrophils have a prothrombotic effect, mediated in part by inhibition of VWF cleavage by ADAMTS13) [Chen 2010]; acquired deficiencies of ADAMTS13 activity, detailed overview [Claus 2010]; physiological function (ADAMTS13 deficiency, due to different reasons, causes thrombotic thrombocytopenic purpurea, which contributes to the prothrombotic coagulation abnormalities preceding organ dysfunction systemic inflammatory response syndrome, overview) [Claus 2010]; physiological function (ADAMTS13 is a plasma metalloprotease that regulates the size of the von Willebrand factor multimers. Genetic or acquired deficiency of ADAMTS13 causes thrombotic thrombocytopenic purpura, TTP) [Trionfini 2009]; physiological function (deletion mutation in the TSP1-6 repeat domain of inherited ADAMTS13 deficiency, which is usually associated with severe forms of thrombotic thrombocytopenic purpura) [Palla 2009]

Enzyme: EC 3.4.24.87: ADAMTS13 endopeptidase.

References:
[Chung 2002] Chung, D.W.; Fujikawa, K. Processing of von Willebrand Factor by ADAMTS-13 (2002), Biochemistry, 41, 11065-11070.
[Plaimauer 2002] Plaimauer, B.; Zimmermann, K.; Volkel, D.; Antoine, G.; Kerschbaumer, R.; Jenab, P.; Furlan, M.; Gerritsen, H.; Lammle, B.; Schwarz, H.P.; Scheiflinger, F. Cloning, expression, and functional characterization of the von Willebrand factor-cleaving protease (ADAMTS13) (2002), Blood, 100, 3626-3632.
[Soejima 2003] Soejima, K.; Matsumoto, M.; Kokame, K.; Yagi, H.; Ishizashi, H.; Maeda, H.; Nozaki, C.; Miyata, T.; Fujimura, Y.; Nakagaki, T. ADAMTS-13 cysteine-rich/spacer domains are functionally essential for von Willebrand factor cleavage (2003), Blood, 102, 3232-3237.
[Kokame 2003] Kokame, K.; Matsumoto, M.; Fujimura, Y.; Miyata, T. VWF73, a region from D1596 to R1668 of von Willebrand factor, provides a minimal substrate for ADAMTS-13 (2003), Blood, 103, 607-612.
[Bowen 2003] Bowen, D.J.; Collins, P.W. An amino acid polymorphism in von Willebrand factor correlates with increased susceptibility to proteolysis by ADAMTS13 (2003), Blood, 103, 941-947.
[Furlan 1996] Furlan, M.; Robles, R.; Lamie, B. Partial purification and characterization of a protease from human plasma cleaving von Willebrand factor to fragments produced by in vivo proteolysis (1996), Blood, 87, 4223-4234.
[Fujikawa 2001] Fujikawa, K.; Suzuki, H.; McMullen, B.; Chung, D. Purification of human von Willebrand factor-cleaving protease and its identification as a new member of the metalloproteinase family (2001), Blood, 98, 1662-1666.
[Arai 2001] Arai, S.; Allan, C.; Streiff, M.; Hutchins, G.M.; Vogelsang, G.B.; Tsai, H.M. Von Willebrand factor-cleaving protease activity and proteolysis of von Willebrand factor in bone marrow transplant-associated thrombotic microangiopathy (2001), Hematol. J., 2, 292-299.
[Zheng 2003] Zheng, X.; Nishio, K.; Majerus, E.M.; Sadler, J.E. Cleavage of von Willebrand factor requires the spacer domain of the metalloprotease ADAMTS13 (2003), J. Biol. Chem., 278, 30136-30141.
[Majerus 2003] Majerus, E.M.; Zheng, X.; Tuley, E.A.; Sadler, J.E. Cleavage of the ADAMTS13 propeptide is not required for protease activity (2003), J. Biol. Chem., 278, 46643-46648.
[Zanardelli 2006] Zanardelli, S.; Crawley, J.T.; Chion, C.K.; Lam, J.K.; Preston, R.J.; Lane, D.A. ADAMTS13 substrate recognition of von Willebrand factor A2 domain (2006), J. Biol. Chem., 281, 1555-1563.
[Anderson 2006] Anderson, P.J.; Kokame, K.; Sadler, J.E. Zinc and calcium ions cooperatively modulate ADAMTS13 activity (2006), J. Biol. Chem., 281, 850-857.
[Soejima 2006] Soejima, K.; Nakamura, H.; Hirashima, M.; Morikawa, W.; Nozaki, C.; Nakagaki, T. Analysis on the molecular species and concentration of circulating ADAMTS13 in blood (2006), J. Biochem., 139, 147-154.
[De Cristofaro 2006] De Cristofaro, R.; Peyvandi, F.; Baronciani, L.; Palla, R.; Lavoretano, S.; Lombardi, R.; Di Stasio, E.; Federici, A.B.; Mannucci, P.M. Molecular mapping of the chloride-binding site in von Willebrand factor (VWF): energetics and conformational effects on the VWF/ADAMTS-13 interaction (2006), J. Biol. Chem., 281, 30400-30411.
[Turner 2006] Turner, N.; Nolasco, L.; Tao, Z.; Dong, J.F.; Moake, J. Human endothelial cells synthesize and release ADAMTS-13 (2006), J. Thromb. Haemost., 4, 1396-1404.
[Lam 2007] Lam, J.K.; Chion, C.K.; Zanardelli, S.; Lane, D.A.; Crawley, J.T. Further characterization of ADAMTS-13 inactivation by thrombin (2007), J. Thromb. Haemost., 5, 1010-1018.
[Wu 2006] Wu, J.J.; Fujikawa, K.; McMullen, B.A.; Chung, D.W. Characterization of a core binding site for ADAMTS-13 in the A2 domain of von Willebrand factor (2006), Proc. Natl. Acad. Sci. USA, 103, 18470-18474.
[Akiyama 2009a] Akiyama, M.; Takeda, S.; Kokame, K.; Takagi, J.; Miyata, T. Production, crystallization and preliminary crystallographic analysis of an exosite-containing fragment of human von Willebrand factor-cleaving proteinase ADAMTS13 (2009), Acta Crystallogr. Sect. F, 65, 739-742.
[Pereboom 2009] Pereboom, I.T.; Adelmeijer, J.; van Leeuwen, Y.; Hendriks, H.G.; Porte, R.J.; Lisman, T. Development of a severe von Willebrand factor/ADAMTS13 dysbalance during orthotopic liver transplantation (2009), Am. J. Transplant., 9, 1189-1196.
[de Mast 2009] de Mast, Q.; Groot, E.; Asih, P.B.; Syafruddin, D.; Oosting, M.; Sebastian, S.; Ferwerda, B.; Netea, M.G.; de Groot, P.G.; van der Ven, A.J.; Fijnheer, R. ADAMTS13 deficiency with elevated levels of ultra-large and active von Willebrand factor in P. falciparum and P. vivax malaria (2009), Am. J. Trop. Med. Hyg., 80, 492-498.
[Moriki 2010] Moriki, T.; Maruyama, I.N.; Igari, A.; Ikeda, Y.; Murata, M. Identification of ADAMTS13 peptide sequences binding to von Willebrand factor (2010), Biochem. Biophys. Res. Commun., 391, 783-788.
[Scully 2010] Scully, M. Inhibitory anti-ADAMTS 13 antibodies: measurement and clinical application (2010), Blood Rev., 24, 11-16.
[Gardner 2009] Gardner, M.; Chion, C.; Groot, R.; Shah, A.; Crawley, J.; Lane, D. A functional calcium-binding site in the metalloprotease domain of ADAMTS13 (2009), Blood, 113, 1149-1157.
[Zheng 2009] Zheng, X. A team player: The disintegrin domain of ADAMTS13 (2009), Blood, 113, 5373-5374.
[de Groot 2009] de Groot, R.; Bardhan, A.; Ramroop, N.; Lane, D.A.; Crawley, J.T. Essential role of the disintegrin-like domain in ADAMTS13 function (2009), Blood, 113, 5609-5616.
[Raife 2009] Raife, T.J.; Cao, W.; Atkinson, B.S.; Bedell, B.; Montgomery, R.R.; Lentz, S.R.; Johnson, G.F.; Zheng, X.L. Leukocyte proteases cleave von Willebrand factor at or near the ADAMTS13 cleavage site (2009), Blood, 114, 1666-1674.
[Zanardelli 2009] Zanardelli, S.; Chion, A.C.; Groot, E.; Lenting, P.J.; McKinnon, T.A.; Laffan, M.A.; Tseng, M.; Lane, D.A. A novel binding site for ADAMTS13 constitutively exposed on the surface of globular VWF (2009), Blood, 114, 2819-2828.
[Zhao 2009] Zhao, B.Q.; Chauhan, A.K.; Canault, M.; Patten, I.S.; Yang, J.J.; Dockal, M.; Scheiflinger, F.; Wagner, D.D. von Willebrand factor-cleaving protease ADAMTS13 reduces ischemic brain injury in experimental stroke (2009), Blood, 114, 3329-3334.
[Feys 2009] Feys, H.B.; Pareyn, I.; Vancraenenbroeck, R.; De Maeyer, M.; Deckmyn, H.; Van Geet, C.; Vanhoorelbeke, K. Mutation of the H-bond acceptor S119 in the ADAMTS13 metalloprotease domain reduces secretion and substrate turnover in a patient with congenital thrombotic thrombocytopenic purpura (2009), Blood, 114, 4749-4752.
[Turner 2009] Turner, N.A.; Nolasco, L.; Ruggeri, Z.M.; Moake, J.L. Endothelial cell ADAMTS-13 and VWF: production, release, and VWF string cleavage (2009), Blood, 114, 5102-5111.
[Zheng 2010] Zheng, X. ADAMTS13 testing: Why bother? (2010), Blood, 115, 1475-1476.
[Pos 2010] Pos, W.; Crawley, J.T.; Fijnheer, R.; Voorberg, J.; Lane, D.A.; Luken, B.M. An autoantibody epitope comprising residues R660, Y661, and Y665 in the ADAMTS13 spacer domain identifies a binding site for the A2 domain of VWF (2010), Blood, 115, 1640-1649.
[Jin 2010] Jin, S.Y.; Skipwith, C.G.; Zheng, X.L. Amino acid residues Arg(659), Arg(660), and Tyr(661) in the spacer domain of ADAMTS13 are critical for cleavage of von Willebrand factor (2010), Blood, 115, 2300-2310.
[McGrath 2010] McGrath, R.T.; McKinnon, T.A.; Byrne, B.; OKennedy, R.; Terraube, V.; McRae, E.; Preston, R.J.; Laffan, M.A.; ODonnell, J.S. Expression of terminal alpha2-6-linked sialic acid on von Willebrand factor specifically enhances proteolysis by ADAMTS13 (2010), Blood, 115, 2666-2673.
[Wu 2010] Wu, T.; Lin, J.; Cruz, M.A.; Dong, J.F.; Zhu, C. Force-induced cleavage of single VWFA1A2A3 tridomains by ADAMTS-13 (2010), Blood, 115, 370-378.
[Chen 2010] Chen, J.; Fu, X.; Wang, Y.; Ling, M.; McMullen, B.; Kulman, J.; Chung, D.W.; Lopez, J.A. Oxidative modification of von Willebrand factor by neutrophil oxidants inhibits its cleavage by ADAMTS13 (2010), Blood, 115, 706-712.
[Claus 2010] Claus, R.A.; Bockmeyer, C.L.; Sossdorf, M.; Loesche, W. The balance between von-Willebrand factor and its cleaving protease ADAMTS13: biomarker in systemic inflammation and development of organ failure? (2010), Curr. Mol. Med., 10, 236-248.
[Lancellotti 2010] Lancellotti, S.; De Filippis, V.; Pozzi, N.; Peyvandi, F.; Palla, R.; Rocca, B.; Rutella, S.; Pitocco, D.; Mannucci, P.M.; De Cristofaro, R. Formation of methionine sulfoxide by peroxynitrite at position 1606 of von Willebrand factor inhibits its cleavage by ADAMTS-13: a new prothrombotic mechanism in diseases associated with oxidative stress (2010), Free Radic. Biol. Med., 48, 446-456.
[Trionfini 2009] Trionfini, P.; Tomasoni, S.; Galbusera, M.; Motto, D.; Longaretti, L.; Corna, D.; Remuzzi, G.; Benigni, A. Adenoviral-mediated gene transfer restores plasma ADAMTS13 antigen and activity in ADAMTS13 knockout mice (2009), Gene Ther., 16, 1373-1379.
[Palla 2009] Palla, R.; Lavoretano, S.; Lombardi, R.; Garagiola, I.; Karimi, M.; Afrasiabi, A.; Ramzi, M.; De Cristofaro, R.; Peyvandi, F. The first deletion mutation in the TSP1-6 repeat domain of ADAMTS13 in a family with inherited thrombotic thrombocytopenic purpura (2009), Haematologica, 94, 289-293.
[Kosugi 2010] Kosugi, N.; Tsurutani, Y.; Isonishi, A.; Hori, Y.; Matsumoto, M.; Fujimura, Y. Influenza A infection triggers thrombotic thrombocytopenic purpura by producing the anti-ADAMTS13 IgG inhibitor (2010), Intern. Med., 49, 689-693.
[Vomund 2009] Vomund, A.N.; Majerus, E.M. ADAMTS13 bound to endothelial cells exhibits enhanced cleavage of von Willebrand factor (2009), J. Biol. Chem., 284, 30925-30932.
[Dwyre 2009] Dwyre, D.M.; Dursteler, B.; Nashelsky, M.; Friedman, K.D.; Raife, T.J. Value of ADAMTS13 activity and inhibitor in the postmortem diagnosis of thrombotic thrombocytopenic purpura (2009), J. Clin. Apher., 24, 106-110.
[Sauna 2009] Sauna, Z.E.; Okunji, C.; Hunt, R.C.; Gupta, T.; Allen, C.E.; Plum, E.; Blaisdell, A.; Grigoryan, V.; Geetha, S.; Fathke, R.; Soejima, K.; Kimchi-Sarfaty, C. Characterization of conformation-sensitive antibodies to ADAMTS13, the von Willebrand cleavage protease (2009), PLoS ONE, 4, e6506.
[Larkin 2009] Larkin, D.; de Laat, B.; Jenkins, P.V.; Bunn, J.; Craig, A.G.; Terraube, V.; Preston, R.J.; Donkor, C.; Grau, G.E.; van Mourik, J.A.; ODonnell, J.S. Severe Plasmodium falciparum malaria is associated with circulating ultra-large von Willebrand multimers and ADAMTS13 inhibition (2009), PLoS Pathog., 5, e1000349.
[Bresin 2009] Bresin, E.; Gastoldi, S.; Daina, E.; Belotti, D.; Pogliani, E.; Perseghin, P.; Scalzulli, P.R.; Paolini, R.; Marceno, R.; Remuzzi, G.; Galbusera, M. Rituximab as pre-emptive treatment in patients with thrombotic thrombocytopenic purpura and evidence of anti-ADAMTS13 autoantibodies (2009), Thromb. Haemost., 101, 233-238.
[de Groot 2010] de Groot, R.; Lane, D.A.; Crawley, J.T. The ADAMTS13 metalloprotease domain: roles of subsites in enzyme activity and specificity (2010), Blood, 116, 3064-3072.
[Crawley 2011] Crawley, J.T.; de Groot, R.; Xiang, Y.; Luken, B.M.; Lane, D.A. Unraveling the scissile bond: how ADAMTS13 recognizes and cleaves von Willebrand factor (2011), Blood, 118, 3212-3221.
[Hiura 2010] Hiura, H.; Matsui, T.; Matsumoto, M.; Hori, Y.; Isonishi, A.; Kato, S.; Iwamoto, T.; Mori, T.; Fujimura, Y. Proteolytic fragmentation and sugar chains of plasma ADAMTS13 purified by a conformation-dependent monoclonal antibody (2010), J. Biochem., 148, 403-411.
[Skipwith 2010] Skipwith, C.G.; Cao, W.; Zheng, X.L. Factor VIII and platelets synergistically accelerate cleavage of von Willebrand factor by ADAMTS13 under fluid shear stress (2010), J. Biol. Chem., 285, 28596-28603.
[Zhang 2011] Zhang, J.; Ma, Z.; Dong, N.; Liu, F.; Su, J.; Zhao, Y.; Shen, F.; Wang, A.; Ruan, C. A conformation-sensitive monoclonal antibody against the A2 domain of von Willebrand factor reduces its proteolysis by ADAMTS13 (2011), PLoS ONE, 6, e22157.
[Wang 2015] Wang, Y.; Chen, J.; Ling, M.; Lopez, J.A.; Chung, D.W.; Fu, X. Hypochlorous acid generated by neutrophils inactivates ADAMTS13: an oxidative mechanism for regulating ADAMTS13 proteolytic activity during inflammation (2015), J. Biol. Chem., 290, 1422-1431.
[Gogia 2015] Gogia, S.; Lo, C.Y.; Neelamegham, S. Detection of plasma protease activity using microsphere-cytometry assays with E. coli derived substrates: VWF proteolysis by ADAMTS13 (2015), PLoS ONE, 10, e0126556.
[South 2014] South, K.; Luken, B.M.; Crawley, J.T.; Phillips, R.; Thomas, M.; Collins, R.F.; Deforche, L.; Vanhoorelbeke, K.; Lane, D.A. Conformational activation of ADAMTS13 (2014), Proc. Natl. Acad. Sci. USA, 111, 18578-18583.
[Muia 2014] Muia, J.; Zhu, J.; Gupta, G.; Haberichter, S.L.; Friedman, K.D.; Feys, H.B.; Deforche, L.; Vanhoorelbeke, K.; Westfield, L.A.; Roth, R.; Tolia, N.H.; Heuser, J.E.; Sadler, J.E. Allosteric activation of ADAMTS13 by von Willebrand factor (2014), Proc. Natl. Acad. Sci. USA, 111, 18584-18589.
[Garland 2017] Garland, K.S.; Reitsma, S.E.; Shirai, T.; Zilberman-Rudenko, J.; Tucker, E.I.; Gailani, D.; Gruber, A.; McCarty, O.J.T.; Puy, C. Removal of the C-terminal domains of ADAMTS13 by activated coagulation factor XI induces platelet adhesion on endothelial cells under flow conditions (2017), Front. Med., 4, 232 .
[South 2017] South, K.; Freitas, M.O.; Lane, D.A. A model for the conformational activation of the structurally quiescent metalloprotease ADAMTS13 by von Willebrand factor (2017), J. Biol. Chem., 292, 5760-5769 .
[Clark 2018] Clark, C.C.; Mebius, M.M.; de Maat, S.; Tielens, A.G.M.; de Groot, P.G.; Urbanus, R.T.; Fijnheer, R.; Hazenberg, B.P.C.; van Hellemond, J.J.; Maas, C. Truncation of ADAMTS13 by plasmin enhances its activity in plasma (2018), Thromb. Haemost., 118, 471-479 .